Carbon Tetrachloride (part 9 of 15)
Mus musculus, Comparative Toxicogenomics Database, MeSH D002251

- PLG protein affects the reaction [Carbon Tetrachloride results in increased phosphorylation of MAPK3 protein] (PMID 17482686)
- Quercetin inhibits the reaction [Carbon Tetrachloride results in increased phosphorylation of MAPK3 protein] (PMID 26218279)
- Rutin inhibits the reaction [Carbon Tetrachloride results in increased phosphorylation of MAPK3 protein] (PMID 29522708)
- Vildagliptin inhibits the reaction [Carbon Tetrachloride results in increased phosphorylation of MAPK3 protein] (PMID 32956689)
- [Acetaminophen co-treated with Carbon Tetrachloride] results in increased phosphorylation of MAPK8 protein (PMID 29873576)
- [AK-1 compound co-treated with Carbon Tetrachloride] results in decreased phosphorylation of MAPK8 protein (PMID 32063085)
- AK-1 compound inhibits the reaction [Carbon Tetrachloride results in increased phosphorylation of MAPK8 protein] (PMID 32063085)
- alisol B inhibits the reaction [[Dietary Fats co-treated with Carbon Tetrachloride] results in increased phosphorylation of MAPK8 protein] (PMID 35745142)
- [Dietary Fats co-treated with Carbon Tetrachloride] results in increased phosphorylation of MAPK8 protein (PMID 35745142)
- ferulic acid inhibits the reaction [Carbon Tetrachloride results in increased phosphorylation of MAPK8 protein] (PMID 21291945)
- Plant Extracts inhibits the reaction [Carbon Tetrachloride results in increased phosphorylation of MAPK8 protein] (PMID 20589743)
- alisol B inhibits the reaction [[Dietary Fats co-treated with Carbon Tetrachloride] results in increased phosphorylation of MAPK9 protein] (PMID 35745142)
- [Dietary Fats co-treated with Carbon Tetrachloride] results in increased phosphorylation of MAPK9 protein (PMID 35745142)
- Plant Extracts inhibits the reaction [Carbon Tetrachloride results in increased phosphorylation of MAPK9 protein] (PMID 20589743)
- PLG gene mutant form promotes the reaction [Carbon Tetrachloride results in increased expression of MARCO mRNA] (PMID 16006527)
- MAT1A results in decreased susceptibility to Carbon Tetrachloride (PMID 12060674)
- [Diethylnitrosamine co-treated with Carbon Tetrachloride] results in increased expression of MAT2A mRNA (PMID 29127188)
- Carbon Tetrachloride results in decreased phosphorylation of and results in decreased activity of MET protein (PMID 17976157)
- MET protein affects the reaction [Carbon Tetrachloride results in increased expression of SPP1 protein] (PMID 15070743)
- [Carbon Tetrachloride co-treated with Ethanol] results in increased expression of MFGE8 mRNA (PMID 30517762)
- Carbidopa inhibits the reaction [Carbon Tetrachloride results in decreased expression of MFN1 protein] (PMID 35202708)
- Carbidopa promotes the reaction [sarpogrelate inhibits the reaction [Carbon Tetrachloride results in decreased expression of MFN1 protein]] (PMID 35202708)
- [Carbon Tetrachloride co-treated with STF 083010] results in decreased expression of MFN1 mRNA (PMID 30538632)
- [sarpogrelate co-treated with Carbidopa] inhibits the reaction [Carbon Tetrachloride results in decreased expression of MFN1 protein] (PMID 35202708)
- sarpogrelate inhibits the reaction [Carbon Tetrachloride results in decreased expression of MFN1 protein] (PMID 35202708)
- [Carbon Tetrachloride co-treated with STF 083010] results in decreased expression of MFN2 mRNA (PMID 30538632)
- MGAT5 protein affects the reaction [Carbon Tetrachloride results in increased expression of TGFB1 mRNA] (PMID 23798564)
- MGAT5 protein affects the reaction [Carbon Tetrachloride results in increased expression of TIMP1 mRNA] (PMID 23798564)
- MGLL protein affects the reaction [Carbon Tetrachloride results in increased expression of MMP13 mRNA] (PMID 30301768)
- MGLL protein affects the reaction [Carbon Tetrachloride results in increased expression of MMP9 mRNA] (PMID 30301768)
- MICAL2 mRNA promotes the reaction [Carbon Tetrachloride results in increased abundance of Hydrogen Peroxide] (PMID 32659284)
- MICAL2 mRNA promotes the reaction [Carbon Tetrachloride results in increased abundance of Malondialdehyde] (PMID 32659284)
- MICAL2 mRNA promotes the reaction [Carbon Tetrachloride results in increased expression of SHC1 protein] (PMID 32659284)
- MICAL2 mRNA promotes the reaction [Carbon Tetrachloride results in increased expression of VIM protein] (PMID 32659284)
- STF 083010 inhibits the reaction [Carbon Tetrachloride results in decreased expression of MIR122 mRNA] (PMID 30538632)
- Carbon Tetrachloride promotes the reaction [Ethanol results in increased expression of MIR1247 mRNA] (PMID 28285099)
- Ethanol inhibits the reaction [Carbon Tetrachloride results in decreased expression of MIR1247 mRNA] (PMID 28285099)
- Reserpine inhibits the reaction [Carbon Tetrachloride results in increased expression of MIR128-1 mRNA] (PMID 39800144)
- Silymarin inhibits the reaction [Carbon Tetrachloride results in increased expression of MIR128-1 mRNA] (PMID 39800144)
- Carbon Tetrachloride inhibits the reaction [Ethanol results in decreased expression of MIR145A mRNA] (PMID 28285099)
- Reserpine inhibits the reaction [Carbon Tetrachloride results in decreased expression of MIR200A mRNA] (PMID 39800144)
- Silymarin inhibits the reaction [Carbon Tetrachloride results in decreased expression of MIR200A mRNA] (PMID 39800144)
- MIR203 mRNA inhibits the reaction [Carbon Tetrachloride results in increased abundance of Hydrogen Peroxide] (PMID 32659284)
- MIR203 mRNA inhibits the reaction [Carbon Tetrachloride results in increased abundance of Malondialdehyde] (PMID 32659284)
- MIR203 mRNA inhibits the reaction [Carbon Tetrachloride results in increased expression of SHC1 protein] (PMID 32659284)
- MIR203 mRNA inhibits the reaction [Carbon Tetrachloride results in increased expression of VIM protein] (PMID 32659284)
- Ethanol promotes the reaction [Carbon Tetrachloride results in increased expression of MIR206 mRNA] (PMID 28285099)
- [PANX1 protein co-treated with Carbon Tetrachloride] affects the expression of MIR292B mRNA (PMID 29987408)
- [PANX1 protein co-treated with Carbon Tetrachloride] affects the expression of MIR297-1 mRNA (PMID 29987408)
- Reserpine inhibits the reaction [Carbon Tetrachloride results in decreased expression of MIR29B-1 mRNA] (PMID 39800144)
- Silymarin inhibits the reaction [Carbon Tetrachloride results in decreased expression of MIR29B-1 mRNA] (PMID 39800144)
- [PANX1 protein co-treated with Carbon Tetrachloride] affects the expression of MIR466F-3 mRNA (PMID 29987408)
- [PANX1 protein co-treated with Carbon Tetrachloride] affects the expression of MIR5124A mRNA (PMID 29987408)
- [PANX1 protein co-treated with Carbon Tetrachloride] affects the expression of MIR5125 mRNA (PMID 29987408)
- [calcipotriene co-treated with Carbon Tetrachloride] results in increased expression of MKI67 mRNA (PMID 38992766)
- GANT 61 inhibits the reaction [Carbon Tetrachloride results in increased expression of MKI67 protein] (PMID 31816328)
- PANX1 protein affects the reaction [Carbon Tetrachloride results in increased expression of MKI67 mRNA] (PMID 29987408)
- Verteporfin inhibits the reaction [[calcipotriene co-treated with Carbon Tetrachloride] results in increased expression of MKI67 mRNA] (PMID 38992766)
- Verteporfin inhibits the reaction [Carbon Tetrachloride results in increased expression of MKI67 mRNA] (PMID 38992766)
- POMC protein promotes the reaction [Carbon Tetrachloride results in increased expression of MMP1 protein] (PMID 16508911)
- 2-cyano-3,12-dioxooleana-1,9(11)-dien-28-oic acid ethyl amide inhibits the reaction [Carbon Tetrachloride results in increased expression of MMP10 mRNA] (PMID 26443840)
- PPARD protein affects the reaction [Carbon Tetrachloride results in increased expression of MMP12 mRNA] (PMID 18038451)
- acanthoic acid inhibits the reaction [Carbon Tetrachloride results in increased expression of MMP13 protein] (PMID 24802811)
- [Carbon Tetrachloride co-treated with 1-trifluoromethoxyphenyl-3-(1-propionylpiperidine-4-yl)urea] results in increased expression of MMP13 mRNA (PMID 25827057)
- [Ethanol co-treated with Carbon Tetrachloride co-treated with 4-O-methylhonokiol] results in increased expression of MMP13 mRNA (PMID 28689299)
- NT5E gene mutant form promotes the reaction [Carbon Tetrachloride results in increased expression of MMP13 mRNA] (PMID 18263696)
- NT5E gene mutant form promotes the reaction [Carbon Tetrachloride results in increased expression of MMP13 protein] (PMID 18263696)
- PLAT protein affects the reaction [Carbon Tetrachloride results in increased expression of MMP13 protein] (PMID 17944888)
- [Carbon Tetrachloride co-treated with Ethanol] results in increased expression of MMP14 mRNA (PMID 30517762)
- [Carbon Tetrachloride co-treated with 1-trifluoromethoxyphenyl-3-(1-propionylpiperidine-4-yl)urea] results in increased expression of MMP1A mRNA (PMID 25827057)
- 2-cyano-3,12-dioxooleana-1,9(11)-dien-28-oic acid ethyl amide inhibits the reaction [Carbon Tetrachloride results in increased expression of MMP2 mRNA] (PMID 26443840)
- [Carbon Tetrachloride co-treated with 1-trifluoromethoxyphenyl-3-(1-propionylpiperidine-4-yl)urea] results in increased expression of MMP2 mRNA (PMID 25827057)
- [Chlordecone co-treated with Carbon Tetrachloride] results in increased expression of MMP2 mRNA (PMID 26853152)
- cucurbitacin B inhibits the reaction [Carbon Tetrachloride results in decreased expression of MMP2 mRNA] (PMID 29250925)
- epigallocatechin gallate inhibits the reaction [Carbon Tetrachloride results in increased expression of MMP2 mRNA] (PMID 20438794)
- [Ethanol co-treated with Carbon Tetrachloride co-treated with 4-O-methylhonokiol] results in increased expression of MMP2 mRNA (PMID 28689299)
- MMP9 protein mutant form inhibits the reaction [Carbon Tetrachloride results in increased expression of MMP2 mRNA] (PMID 16507762)
- PLAT protein affects the reaction [Carbon Tetrachloride results in increased expression of MMP2 protein] (PMID 17944888)
- POMC protein promotes the reaction [Carbon Tetrachloride results in increased activity of MMP2 protein] (PMID 16508911)
- Silymarin inhibits the reaction [Carbon Tetrachloride results in decreased expression of MMP2 mRNA] (PMID 29250925)
- [Carbon Tetrachloride co-treated with Ethanol] results in increased expression of MMP24 mRNA (PMID 30517762)
- [Ethanol co-treated with Carbon Tetrachloride co-treated with 4-O-methylhonokiol] results in increased expression of MMP3 mRNA (PMID 28689299)
- [Carbon Tetrachloride co-treated with Ethanol] results in increased expression of MMP7 mRNA (PMID 30517762)
- Anthocyanins inhibits the reaction [Carbon Tetrachloride results in decreased expression of MMP9 protein] (PMID 30056145)
- [Carbon Tetrachloride co-treated with 1-trifluoromethoxyphenyl-3-(1-propionylpiperidine-4-yl)urea] results in decreased expression of MMP9 mRNA (PMID 25827057)
- delphinidin promotes the reaction [Carbon Tetrachloride results in increased expression of MMP9 protein] (PMID 20371262)
- Luteolin inhibits the reaction [Carbon Tetrachloride results in decreased expression of MMP9 protein] (PMID 19747501)
- MMP9 protein mutant form inhibits the reaction [Carbon Tetrachloride results in increased expression of TIMP1 mRNA] (PMID 16507762)
- OSMR protein affects the reaction [Carbon Tetrachloride results in increased activity of MMP9 protein] (PMID 14999682)
- PLAT protein affects the reaction [Carbon Tetrachloride results in increased expression of MMP9 protein] (PMID 17944888)
- PPARD protein affects the reaction [Carbon Tetrachloride results in increased expression of MMP9 mRNA] (PMID 18038451)
- STF 083010 inhibits the reaction [Carbon Tetrachloride results in increased expression of MMP9 mRNA] (PMID 30538632)
- [PANX1 protein co-treated with Carbon Tetrachloride] affects the expression of MOCS1 mRNA (PMID 29987408)
- Metformin inhibits the reaction [Carbon Tetrachloride results in increased activity of MPO protein] (PMID 24717679)
- ruxolitinib inhibits the reaction [Carbon Tetrachloride results in increased activity of MPO protein] (PMID 24973641)
- [Carbon Tetrachloride co-treated with Ethanol] results in increased expression of MRC2 mRNA (PMID 30517762)
- ganoderic acid A inhibits the reaction [Carbon Tetrachloride results in increased phosphorylation of MSN protein] (PMID 34029542)
- [Carbon Tetrachloride co-treated with Ethanol] results in increased expression of MSR1 mRNA (PMID 30517762)
- [Diethylnitrosamine co-treated with Carbon Tetrachloride] results in increased expression of MTHFR mRNA (PMID 29127188)
- [Carbon Tetrachloride co-treated with Ethanol] results in decreased expression of MUG1 mRNA (PMID 30517762)
- GANT 61 inhibits the reaction [Carbon Tetrachloride results in increased expression of MYC mRNA] (PMID 31816328)
- 5-(3-(4-(4-benzylpiperazin-1-yl)-N-(4-phenylthiazol-2-yl))propanamide inhibits the reaction [Carbon Tetrachloride results in increased expression of MYD88 protein] (PMID 35101388)
- ginkgolide A inhibits the reaction [Carbon Tetrachloride results in increased expression of MYD88 protein] (PMID 31697926)
- [Carbon Tetrachloride co-treated with Ethanol] results in increased expression of NCF1 mRNA (PMID 30517762)
- Carbidopa inhibits the reaction [Carbon Tetrachloride results in decreased expression of ND1 protein] (PMID 35202708)
- Carbidopa promotes the reaction [sarpogrelate inhibits the reaction [Carbon Tetrachloride results in decreased expression of ND1 protein]] (PMID 35202708)
- [sarpogrelate co-treated with Carbidopa] inhibits the reaction [Carbon Tetrachloride results in decreased expression of ND1 protein] (PMID 35202708)
- sarpogrelate inhibits the reaction [Carbon Tetrachloride results in decreased expression of ND1 protein] (PMID 35202708)
- [Carbon Tetrachloride co-treated with Ethanol] results in increased expression of NDRG1 mRNA (PMID 30517762)
- [Carbon Tetrachloride co-treated with Ethanol] results in increased expression of NEURL3 mRNA (PMID 30517762)
- [2-cyano-3,12-dioxooleana-1,9(11)-dien-28-oic acid ethyl amide co-treated with Carbon Tetrachloride] results in increased expression of NFE2L2 protein (PMID 26443840)
- [AK-1 compound co-treated with Carbon Tetrachloride] results in increased expression of NFE2L2 mRNA (PMID 32063085)
- [AK-1 compound co-treated with Carbon Tetrachloride] results in increased expression of NFE2L2 protein (PMID 32063085)
- alisol B 23-acetate inhibits the reaction [Carbon Tetrachloride results in decreased expression of NFE2L2 mRNA] (PMID 37573684)
- [Carbon Tetrachloride co-treated with AK-1 compound] results in increased expression of NFE2L2 mRNA (PMID 32063085)
- [Carbon Tetrachloride co-treated with Ethanol] results in increased expression of NFE2L2 mRNA (PMID 30517762)
- Colchicine inhibits the reaction [Carbon Tetrachloride results in decreased expression of NFE2L2 mRNA] (PMID 37573684)
- Colchicine inhibits the reaction [Carbon Tetrachloride results in increased expression of NFE2L2 protein] (PMID 38348705)
- gentian root extract inhibits the reaction [Carbon Tetrachloride results in decreased expression of NFE2L2 mRNA] (PMID 37894611)
- gentian root extract inhibits the reaction [Carbon Tetrachloride results in decreased expression of NFE2L2 protein] (PMID 37894611)
- ginsenoside Rg1 inhibits the reaction [Carbon Tetrachloride results in decreased expression of NFE2L2 protein] (PMID 29964319)
- Glycyrrhetinic Acid inhibits the reaction [Carbon Tetrachloride affects the localization of NFE2L2 protein] (PMID 23341968)
- [Glycyrrhetinic Acid results in increased expression of NFE2L2] which results in decreased susceptibility to Carbon Tetrachloride (PMID 23341968)
- NFE2L2 protein affects the reaction [Carbon Tetrachloride results in decreased expression of NQO1 mRNA] (PMID 29964319)
- NFE2L2 protein affects the reaction [ginsenoside Rg1 inhibits the reaction [Carbon Tetrachloride results in decreased expression of NQO1 mRNA]] (PMID 29964319)
- NFE2L2 protein promotes the reaction [tetramethylpyrazine inhibits the reaction [Carbon Tetrachloride results in decreased expression of NFKBIA protein]] (PMID 27477297)
- NFE2L2 protein promotes the reaction [tetramethylpyrazine inhibits the reaction [Carbon Tetrachloride results in increased expression of NLRP3 protein]] (PMID 27477297)
- NFE2L2 protein promotes the reaction [tetramethylpyrazine inhibits the reaction [Carbon Tetrachloride results in increased expression of PDGFRB mRNA]] (PMID 27477297)
- NFE2L2 protein promotes the reaction [tetramethylpyrazine inhibits the reaction [Carbon Tetrachloride results in increased expression of PDGFRB protein]] (PMID 27477297)
- NFE2L2 protein promotes the reaction [tetramethylpyrazine inhibits the reaction [Carbon Tetrachloride results in increased expression of TGFBR1 mRNA]] (PMID 27477297)
- NFE2L2 protein promotes the reaction [tetramethylpyrazine inhibits the reaction [Carbon Tetrachloride results in increased expression of TGFBR1 protein]] (PMID 27477297)
- NFE2L2 protein promotes the reaction [tetramethylpyrazine inhibits the reaction [Carbon Tetrachloride results in increased expression of TNF protein]] (PMID 27477297)
- pregna-4,17-diene-3,16-dione inhibits the reaction [alisol B 23-acetate inhibits the reaction [Carbon Tetrachloride results in decreased expression of NFE2L2 mRNA]] (PMID 37573684)
- Quercetin inhibits the reaction [Carbon Tetrachloride results in decreased expression of NFE2L2 mRNA] (PMID 25471833)
- Quercetin promotes the reaction [Carbon Tetrachloride results in increased expression of NFE2L2 protein] (PMID 22902988)
- Reserpine inhibits the reaction [Carbon Tetrachloride results in decreased expression of NFE2L2 mRNA] (PMID 39800144)
- Rutin promotes the reaction [Carbon Tetrachloride results in increased expression of NFE2L2 protein] (PMID 22902988)
- Silymarin inhibits the reaction [Carbon Tetrachloride results in decreased expression of NFE2L2 mRNA] (PMID 39800144)
- sulforaphane inhibits the reaction [Carbon Tetrachloride results in decreased expression of NFE2L2 protein] (PMID 29964319)
- tanshinone inhibits the reaction [Carbon Tetrachloride results in increased expression of NFE2L2 protein] (PMID 38348705)
- Tretinoin inhibits the reaction [ginsenoside Rg1 inhibits the reaction [Carbon Tetrachloride results in decreased expression of NFE2L2 protein]] (PMID 29964319)
- Tretinoin promotes the reaction [Carbon Tetrachloride results in decreased expression of NFE2L2 protein] (PMID 29964319)
- Carbon Tetrachloride affects the localization of and results in increased activity of NFKB1 protein (PMID 16874658)
- NFKB1 gene mutant form results in increased susceptibility to Carbon Tetrachloride (PMID 15743782)
- PPARD protein affects the reaction [Carbon Tetrachloride results in increased expression of NFKB1 mRNA] (PMID 18038451)
- S-methylisothiopseudouronium analog inhibits the reaction [Carbon Tetrachloride affects the localization of and results in increased activity of NFKB1 protein] (PMID 16874658)
- acanthoic acid inhibits the reaction [Carbon Tetrachloride results in decreased expression of NFKBIA protein] (PMID 24802811)
- Carbon Tetrachloride results in increased degradation of and results in decreased expression of NFKBIA protein (PMID 25432964)
- Dinoprostone inhibits the reaction [PTGS1 gene mutant form promotes the reaction [Carbon Tetrachloride results in increased degradation of and results in decreased expression of NFKBIA protein]] (PMID 25432964)
- gentian root extract inhibits the reaction [Carbon Tetrachloride results in decreased expression of NFKBIA protein] (PMID 37894611)
- N-(oxo-5,6-dihydrophenanthridin-2-yl)-N,N-dimethylacetamide hydrochloride inhibits the reaction [Carbon Tetrachloride results in increased degradation of NFKBIA protein] (PMID 27318789)
- PTGS1 gene mutant form promotes the reaction [Carbon Tetrachloride results in increased degradation of and results in decreased expression of NFKBIA protein] (PMID 25432964)
- puerarin inhibits the reaction [Carbon Tetrachloride results in increased degradation of NFKBIA protein] (PMID 27318789)
- Quercetin inhibits the reaction [Carbon Tetrachloride results in increased degradation of NFKBIA protein] (PMID 27601294)
- Quercetin inhibits the reaction [Carbon Tetrachloride results in increased phosphorylation of NFKBIA protein] (PMID 26218279)
- SC 560 promotes the reaction [Carbon Tetrachloride results in increased degradation of and results in decreased expression of NFKBIA protein] (PMID 25432964)
- Silymarin inhibits the reaction [Carbon Tetrachloride results in increased expression of NFKBIA mRNA] (PMID 32956689)
- tetramethylpyrazine inhibits the reaction [Carbon Tetrachloride results in decreased expression of NFKBIA protein] (PMID 27477297)
- Vildagliptin inhibits the reaction [Carbon Tetrachloride results in increased expression of NFKBIA mRNA] (PMID 32956689)
- Sirolimus inhibits the reaction [Carbon Tetrachloride results in increased expression of NLRP3 protein] (PMID 35405287)
- tetramethylpyrazine inhibits the reaction [Carbon Tetrachloride results in increased expression of NLRP3 protein] (PMID 27477297)
- Ursolic Acid inhibits the reaction [Carbon Tetrachloride results in increased expression of NLRP3 mRNA] (PMID 39500482)
- Ursolic Acid inhibits the reaction [Carbon Tetrachloride results in increased expression of NLRP3 protein] (PMID 39500482)
- [Carbon Tetrachloride co-treated with Ethanol] results in decreased expression of NLRP6 mRNA (PMID 30517762)
- [Carbon Tetrachloride co-treated with Ethanol] results in decreased expression of NLRX1 mRNA (PMID 30517762)
- PLG gene mutant form promotes the reaction [Carbon Tetrachloride results in increased expression of NNMT mRNA] (PMID 16006527)
- [Carbon Tetrachloride co-treated with Ethanol] results in increased expression of NOL3 mRNA (PMID 30517762)
- 2-(2-amino-3-methoxyphenyl)-4H-1-benzopyran-4-one inhibits the reaction [Carbon Tetrachloride results in increased expression of NOS2 protein] (PMID 26218279)
- AM 281 inhibits the reaction [Carbon Tetrachloride results in increased expression of NOS2 mRNA] (PMID 29033935)
- AM 281 inhibits the reaction [Carbon Tetrachloride results in increased expression of NOS2 protein] (PMID 29033935)
- baicalin inhibits the reaction [Carbon Tetrachloride results in increased expression of NOS2 mRNA] (PMID 18187930)
- baicalin inhibits the reaction [Carbon Tetrachloride results in increased expression of NOS2 protein] (PMID 18187930)
- Berberine inhibits the reaction [Carbon Tetrachloride results in increased expression of NOS2 protein] (PMID 21095217)
- bifendate inhibits the reaction [Carbon Tetrachloride results in increased activity of NOS2 protein] (PMID 24975834)
- Dinoprostone inhibits the reaction [PTGS1 gene mutant form promotes the reaction [Carbon Tetrachloride results in increased expression of NOS2 protein]] (PMID 25432964)
- epigallocatechin gallate inhibits the reaction [Carbon Tetrachloride results in increased expression of NOS2 mRNA] (PMID 20438794)
- epigallocatechin gallate inhibits the reaction [Carbon Tetrachloride results in increased expression of NOS2 protein] (PMID 20438794)
- ferulic acid inhibits the reaction [Carbon Tetrachloride results in increased expression of NOS2 mRNA] (PMID 21291945)
- ferulic acid inhibits the reaction [Carbon Tetrachloride results in increased expression of NOS2 protein] (PMID 21291945)
- Flavonoids inhibits the reaction [Carbon Tetrachloride results in increased expression of NOS2 protein] (PMID 23279844)
- ginsenoside Rg1 inhibits the reaction [Carbon Tetrachloride results in increased expression of NOS2 protein] (PMID 29964319)
- Glycyrrhizic Acid inhibits the reaction [Carbon Tetrachloride results in increased expression of NOS2 mRNA] (PMID 17917259)
- Glycyrrhizic Acid inhibits the reaction [Carbon Tetrachloride results in increased expression of NOS2 protein] (PMID 17917259)
- Lipids inhibits the reaction [Carbon Tetrachloride results in increased expression of NOS2 protein] (PMID 25445725)
- neohesperidin dihydrochalcone inhibits the reaction [Carbon Tetrachloride results in increased expression of NOS2 protein] (PMID 24530446)
- NOS2 gene mutant form inhibits the reaction [Carbon Tetrachloride results in increased expression of TGFB1 mRNA] (PMID 17105591)
- NOS2 gene mutant form results in decreased susceptibility to Carbon Tetrachloride (PMID 17105591)
- Plant Extracts inhibits the reaction [Carbon Tetrachloride results in increased expression of NOS2 protein] (PMID 23279844, 23994094)
- PTGS1 gene mutant form promotes the reaction [Carbon Tetrachloride results in increased expression of NOS2 protein] (PMID 25432964)
- pyrazolanthrone inhibits the reaction [Carbon Tetrachloride results in increased expression of NOS2 protein] (PMID 26218279)
- Quercetin inhibits the reaction [Carbon Tetrachloride results in increased expression of NOS2 protein] (PMID 26218279)
- rossicaside B inhibits the reaction [Carbon Tetrachloride results in increased expression of NOS2 protein] (PMID 19793341)
- Rutin inhibits the reaction [Carbon Tetrachloride results in increased expression of NOS2 protein] (PMID 22902988)
- Saponins inhibits the reaction [Carbon Tetrachloride results in increased expression of NOS2 protein] (PMID 23994094)
- SB 203580 inhibits the reaction [Carbon Tetrachloride results in increased expression of NOS2 protein] (PMID 26218279)
- SC 560 promotes the reaction [Carbon Tetrachloride results in increased expression of NOS2 protein] (PMID 25432964)
- S-methylisothiopseudouronium analog inhibits the reaction [Carbon Tetrachloride results in increased expression of NOS2 mRNA] (PMID 16874658)
- S-methylisothiopseudouronium analog inhibits the reaction [Carbon Tetrachloride results in increased expression of NOS2 protein] (PMID 16874658)
- [Carbon Tetrachloride co-treated with Ethanol] results in increased expression of NPC2 mRNA (PMID 30517762)
- [AK-1 compound co-treated with Carbon Tetrachloride] results in increased expression of NQO1 mRNA (PMID 32063085)
- ginsenoside Rg1 inhibits the reaction [Carbon Tetrachloride results in decreased expression of NQO1 mRNA] (PMID 29964319)
- ginsenoside Rg1 inhibits the reaction [Carbon Tetrachloride results in decreased expression of NQO1 protein] (PMID 29964319)
- Reserpine inhibits the reaction [Carbon Tetrachloride results in decreased expression of NQO1 mRNA] (PMID 39800144)
- Silymarin inhibits the reaction [Carbon Tetrachloride results in decreased expression of NQO1 mRNA] (PMID 39800144)
- sulforaphane inhibits the reaction [Carbon Tetrachloride results in decreased expression of NQO1 protein] (PMID 29964319)
- Tretinoin inhibits the reaction [ginsenoside Rg1 inhibits the reaction [Carbon Tetrachloride results in decreased expression of NQO1 mRNA]] (PMID 29964319)
- Tretinoin promotes the reaction [Carbon Tetrachloride results in decreased expression of NQO1 mRNA] (PMID 29964319)
- alisol B 23-acetate promotes the reaction [Carbon Tetrachloride results in increased expression of NR0B2 mRNA] (PMID 25747392)
- Chenodeoxycholic Acid promotes the reaction [Carbon Tetrachloride results in decreased expression of NR0B2 mRNA] (PMID 25747392)
- [PANX1 protein co-treated with Carbon Tetrachloride] affects the expression of NR1D1 mRNA (PMID 29987408)
- acanthoic acid inhibits the reaction [Carbon Tetrachloride results in decreased expression of NR1H2 protein] (PMID 24802811)
- gentian root extract inhibits the reaction [Carbon Tetrachloride results in decreased expression of NR1H4 mRNA] (PMID 37894611)
- NR1H4 gene mutant form promotes the reaction [Carbon Tetrachloride results in increased expression of SERPINE1 mRNA] (PMID 28505368)
- NR1H4 gene mutant form promotes the reaction [Carbon Tetrachloride results in increased expression of TNF mRNA] (PMID 28505368)
- NR1H4 gene mutant form results in increased susceptibility to Carbon Tetrachloride (PMID 28505368)
- Carbon Tetrachloride results in decreased expression of and affects the localization of NR1I2 protein (PMID 31697926)
- ginkgolide A inhibits the reaction [Carbon Tetrachloride results in decreased expression of and affects the localization of NR1I2 protein] (PMID 31697926)
